One subsystem of OptFlux repository model iCyp752, a genome-scale metabolic model of an organism that the file does not name: 13 reactions and 14 genes.
The model file names no subsystems; reactions are grouped by the subsystem or pathway that their identifiers have in BiGG, VMH, KEGG or MetaCyc, so a group may be only a fragment of its pathway.

1. ATP:L-aspartate 4-phosphotransferase, EC 2.7.2.4
   L-Aspartate + ATP <-> ADP + 4-Phospho-L-aspartate  (cytosol)
   Genes: PCC8801_1145

2. L-Aspartate-4-semialdehyde:NADP+ oxidoreductase (phosphorylating), EC 1.2.1.11
   Phosphate + NADP + L-Aspartate4-semialdehyde <-> H+ + 4-Phospho-L-aspartate + NADPH  (cytosol)
   Genes: PCC8801_2926

3. L-Threonine:NAD+ oxidoreductase, EC 1.1.1.103
   NADH + H+ + L-2-Amino-acetoacetate -> NAD + L-Threonine  (cytosol)
   Genes: PCC8801_2323

4. ATP:L-homoserine O-phosphotransferase, EC 2.7.1.39
   ATP + L-Homoserine -> H+ + ADP + O-Phospho-L-homoserine  (cytosol)
   Genes: PCC8801_1871

5. O-Phospho-L-homoserine phospho-lyase (adding water), EC 4.2.3.1
   H2O + O-Phospho-L-homoserine -> H+ + Phosphate + L-Threonine  (cytosol)
   Genes: (PCC8801_1025) or (PCC8801_4028)

6. L-Homoserine:NADP+ oxidoreductase, EC 1.1.1.3
   NADP + L-Homoserine <-> H+ + L-Aspartate4-semialdehyde + NADPH  (cytosol)
   Genes: PCC8801_0799

7. D-Glycerate:NADP+ 2-oxidoreductase, EC 1.1.1.29
   NAD + Glycerate <-> NADH + H+ + Hydroxypyruvate  (cytosol)
   Genes: PCC8801_3049

8. ATP:(R)-glycerate 3-phosphotransferase, EC 2.7.1.31
   ATP + Glycerate <-> ADP + 3-Phosphoglycerate  (cytosol)
   Genes: PCC8801_1940

9. 3-Phospho-D-glycerate:NAD+ 2-oxidoreductase, EC 1.1.1.95
   NAD + 3-Phosphoglycerate <-> NADH + H+ + 3-Phosphonooxypyruvate  (cytosol)
   Genes: PCC8801_2377

10. L-Serine:pyruvate aminotransferase, EC 2.6.1.51
   Pyruvate + L-Serine -> L-Alanine + Hydroxypyruvate  (cytosol)
   Genes: PCC8801_3795

11. 5,10-Methylenetetrahydrofolate:glycine hydroxymethyltransferase, EC 2.1.2.1
   H2O + 5-10-Methylenetetrahydrofolate + Glycine <-> Tetrahydrofolate + L-Serine  (cytosol)
   Genes: PCC8801_0756

12. L-Serine:glyoxylate aminotransferase, EC 2.6.1.45
   L-Serine + Glyoxalate -> Glycine + Hydroxypyruvate  (cytosol)
   Genes: PCC8801_3486

13. Aminoacetic acid:oxygen oxidoreductase (deaminating), EC 1.4.3.19
   H2O + O2 + Glycine -> NH3 + Glyoxalate + H2O2  (cytosol)
   Genes: PCC8801_4109

Subsystem: Glycine, serine and threonine metabolism